MNXR173118: sucrose glucohydrolase

Reaction: sucrose (MNXM1104180) + H2O (WATER) = alpha-D-glucose (MNXM1105027) + D-fructose (MNXM1363862)
Mass and charge balanced.
EC numbers: 3.2.1.10 (oligo-1,6-glucosidase); 3.2.1.20 (alpha-glucosidase); 3.2.1.26 (beta-fructofuranosidase)

The same reaction in each source database:
- ModelSEED rxn15068 (sucrose glucohydrolase; R00801; sucrose alpha-glucohydrolase): H2O + Sucrose = D-Fructose + alpha-D-Glucose
- ModelSEED rxn30792 (RXN-1461; reac_666): H2O + Sucrose = alpha-D-Glucose + C10906
- ModelSEED rxn33485 (sucrose alpha-glucohydrolase; rxn1090_v; sucrose glucohydrolase): H2O + Sucrose = D-Fructose + alpha-D-Glucose
- ModelSEED rxn33488 (sucrose alpha-glucohydrolase; rxn1090_p; sucrose glucohydrolase): H2O + Sucrose = D-Fructose + alpha-D-Glucose
